# NrtR regulon

Organism: Pseudomonas aeruginosa PAO1
Source: RegPrecise 3
Regulator type: Transcription factor
Regulation mode: repressor
Size: 5 genes in 2 operons
Method: comparative genomics reconstruction; positions are relative to the first gene's start codon

Regulated operons:
Operon nadD-nrtR
  Site: ATAATTCATCACGTGAAATAA at -69 (score 5.4)
  nadD (PA4917): Nicotinate-nucleotide adenylyltransferase (EC 2.7.7.18) ## bacterial NadD family
  nrtR (PA4916): Nudix-related transcriptional regulator NrtR
Operon pncA-pncB-nadE
  Site: TTATTTCACGTGATGAATTAT at -61 (score 5.4)
  pncA (PA4918): Nicotinamidase (EC 3.5.1.19)
  pncB (PA4919): Nicotinate phosphoribosyltransferase (EC 2.4.2.11)
  nadE (PA4920): NAD synthetase (EC 6.3.1.5)

Biological process: NAD biosynthesis
Effector: Adenosine diphosphate ribose
Regulator family: NrtR
Regulator locus tag: PA4916
Regulog: NrtR - Pseudomonadaceae
